Salmonella SopB to CDC42 signaling pathway
KEGG network element N01134, Homo sapiens
Type: Pathogen

## Definition
SopB -> CDC42

## Steps
Step 1: SopB (ipgD) activates CDC42.

## Perturbants
* K13085 (SopB)  ipgD; phosphatidylinositol-4,5-bisphosphate 4-phosphatase

## Genes
* CDC42; cell division cycle 42 (GeneID 998)

## Network maps
* Salmonella (nt06181)

## Pathways
* Salmonella infection (hsa05132)

## Diseases
* Salmonellosis (H00113)

## References
* Patel JC and Galan JE. Differential activation and function of Rho GTPases during Salmonella-host cell interactions. J Cell Biol 175:453-63 (2006) doi:10.1083/jcb.200605144
* Galan JE and Zhou D. Striking a balance: modulation of the actin cytoskeleton by Salmonella. Proc Natl Acad Sci U S A 97:8754-61 (2000) doi:10.1073/pnas.97.16.8754
